2-(4-morpholinyl)-8-phenyl-4H-1-benzopyran-4-one (part 5 of 10)
Homo sapiens, Comparative Toxicogenomics Database, MeSH C085911

- [Sirolimus co-treated with 2-(4-morpholinyl)-8-phenyl-4H-1-benzopyran-4-one] inhibits the reaction [IL2 protein results in increased phosphorylation of RB1 protein] (PMID 15778701)
- 2-(4-morpholinyl)-8-phenyl-4H-1-benzopyran-4-one inhibits the reaction [Capsaicin results in increased expression of IL6 protein] (PMID 21474332)
- 2-(4-morpholinyl)-8-phenyl-4H-1-benzopyran-4-one inhibits the reaction [[nickel sulfate co-treated with macrophage stimulatory lipopeptide 2] results in increased secretion of IL6 protein] (PMID 20600219)
- 2-(4-morpholinyl)-8-phenyl-4H-1-benzopyran-4-one inhibits the reaction [Particulate Matter results in increased secretion of IL6 protein] (PMID 27295300)
- 2-(4-morpholinyl)-8-phenyl-4H-1-benzopyran-4-one inhibits the reaction [TGFB1 protein results in increased secretion of IL6 protein] (PMID 21131394)
- 2-(4-morpholinyl)-8-phenyl-4H-1-benzopyran-4-one inhibits the reaction [Vehicle Emissions results in increased secretion of IL6 protein] (PMID 27295300)
- 2-(4-morpholinyl)-8-phenyl-4H-1-benzopyran-4-one promotes the reaction [rhodojaponin II inhibits the reaction [TNF protein results in increased expression of IL6 mRNA]] (PMID 32613688)
- 2-(4-morpholinyl)-8-phenyl-4H-1-benzopyran-4-one promotes the reaction [rhodojaponin II inhibits the reaction [TNF protein results in increased secretion of IL6 protein]] (PMID 32613688)
- 2-(4-morpholinyl)-8-phenyl-4H-1-benzopyran-4-one inhibits the reaction [INS protein results in decreased susceptibility to sodium arsenite] (PMID 25982963)
- 2-(4-morpholinyl)-8-phenyl-4H-1-benzopyran-4-one inhibits the reaction [Tretinoin results in increased expression of ITGAM protein] (PMID 16617325, 19176369)
- 2-(4-morpholinyl)-8-phenyl-4H-1-benzopyran-4-one inhibits the reaction [manganese chloride affects the localization of and affects the activity of [ITGB3 protein binds to ITGAV protein]] (PMID 15213856)
- 2-(4-morpholinyl)-8-phenyl-4H-1-benzopyran-4-one inhibits the reaction [ITGB2 protein results in increased activity of RAP1A protein] (PMID 16963453)
- [2-(4-morpholinyl)-8-phenyl-4H-1-benzopyran-4-one co-treated with fludarabine] results in increased phosphorylation of JUN protein (PMID 15850772)
- 2-(4-morpholinyl)-8-phenyl-4H-1-benzopyran-4-one inhibits the reaction [Chloramphenicol results in increased phosphorylation of JUN protein] (PMID 20338993)
- 2-(4-morpholinyl)-8-phenyl-4H-1-benzopyran-4-one promotes the reaction [fosbretabulin analog results in decreased expression of LDHA protein] (PMID 35122754)
- 2-(4-morpholinyl)-8-phenyl-4H-1-benzopyran-4-one inhibits the reaction [loliolide results in increased expression of LEF1 mRNA] (PMID 31601058)
- 2-(4-morpholinyl)-8-phenyl-4H-1-benzopyran-4-one results in increased expression of and affects the localization of LGALS3 protein (PMID 21821001)
- 4-benzyl-2-methyl-1,2,4-thiadiazolidine-3,5-dione inhibits the reaction [2-(4-morpholinyl)-8-phenyl-4H-1-benzopyran-4-one results in increased expression of LGALS3 protein] (PMID 21821001)
- Cycloheximide inhibits the reaction [2-(4-morpholinyl)-8-phenyl-4H-1-benzopyran-4-one results in increased expression of LGALS3 protein] (PMID 21821001)
- Dactinomycin inhibits the reaction [2-(4-morpholinyl)-8-phenyl-4H-1-benzopyran-4-one results in increased expression of LGALS3 protein] (PMID 21821001)
- LGALS3 inhibits the reaction [2-(4-morpholinyl)-8-phenyl-4H-1-benzopyran-4-one results in increased degradation of MCL1 protein] (PMID 21821001)
- LGALS3 results in decreased susceptibility to 2-(4-morpholinyl)-8-phenyl-4H-1-benzopyran-4-one (PMID 21821001)
- 2-(4-morpholinyl)-8-phenyl-4H-1-benzopyran-4-one inhibits the reaction [LHB protein results in decreased expression of NRG1 mRNA] (PMID 23071612)
- 2-(4-morpholinyl)-8-phenyl-4H-1-benzopyran-4-one affects the reaction [1-Methyl-4-phenylpyridinium affects the expression of LIPA mRNA] (PMID 12710931)
- 2-(4-morpholinyl)-8-phenyl-4H-1-benzopyran-4-one affects the reaction [1-Methyl-4-phenylpyridinium affects the expression of M6PR mRNA] (PMID 12710931)
- [2-(4-morpholinyl)-8-phenyl-4H-1-benzopyran-4-one co-treated with pachastrissamine analog] results in increased lipidation of MAP1LC3B protein (PMID 35123989)
- 2-(4-morpholinyl)-8-phenyl-4H-1-benzopyran-4-one affects the reaction [1-Methyl-4-phenylpyridinium affects the expression of MAP2K3 mRNA] (PMID 12710931)
- [2-(4-morpholinyl)-8-phenyl-4H-1-benzopyran-4-one co-treated with fludarabine] results in decreased phosphorylation of MAPK1 protein (PMID 15850772)
- 2-(4-morpholinyl)-8-phenyl-4H-1-benzopyran-4-one inhibits the reaction [amentoflavone inhibits the reaction [1-Methyl-4-phenylpyridinium results in decreased phosphorylation of MAPK1 protein]] (PMID 28185818)
- 2-(4-morpholinyl)-8-phenyl-4H-1-benzopyran-4-one inhibits the reaction [anandamide results in increased phosphorylation of and results in increased activity of MAPK1 protein] (PMID 19477951)
- 2-(4-morpholinyl)-8-phenyl-4H-1-benzopyran-4-one inhibits the reaction [Atrazine results in decreased expression of and results in decreased phosphorylation of MAPK1 protein] (PMID 27431321)
- 2-(4-morpholinyl)-8-phenyl-4H-1-benzopyran-4-one inhibits the reaction [Cadmium Chloride results in increased phosphorylation of and results in increased activity of MAPK1 protein] (PMID 21984483)
- 2-(4-morpholinyl)-8-phenyl-4H-1-benzopyran-4-one inhibits the reaction [Capsaicin results in increased phosphorylation of MAPK1 protein] (PMID 21474332)
- 2-(4-morpholinyl)-8-phenyl-4H-1-benzopyran-4-one inhibits the reaction [Dronabinol results in increased phosphorylation of MAPK1 protein] (PMID 12834810)
- 2-(4-morpholinyl)-8-phenyl-4H-1-benzopyran-4-one inhibits the reaction [epigallocatechin gallate results in increased activity of MAPK1 protein] (PMID 17931610)
- 2-(4-morpholinyl)-8-phenyl-4H-1-benzopyran-4-one inhibits the reaction [Ethanol results in increased phosphorylation of MAPK1 protein] (PMID 18295389)
- 2-(4-morpholinyl)-8-phenyl-4H-1-benzopyran-4-one inhibits the reaction [euscaphic acid promotes the reaction [Oxygen deficiency results in increased phosphorylation of MAPK1 protein]] (PMID 32298737)
- 2-(4-morpholinyl)-8-phenyl-4H-1-benzopyran-4-one inhibits the reaction [gadodiamide results in increased phosphorylation of MAPK1 protein] (PMID 19561517)
- 2-(4-morpholinyl)-8-phenyl-4H-1-benzopyran-4-one inhibits the reaction [Genistein results in increased phosphorylation of MAPK1 protein] (PMID 19038232)
- 2-(4-morpholinyl)-8-phenyl-4H-1-benzopyran-4-one inhibits the reaction [Indomethacin results in increased phosphorylation of MAPK1 protein] (PMID 17341418)
- 2-(4-morpholinyl)-8-phenyl-4H-1-benzopyran-4-one inhibits the reaction [methanandamide results in increased phosphorylation of MAPK1 protein] (PMID 12834810)
- 2-(4-morpholinyl)-8-phenyl-4H-1-benzopyran-4-one inhibits the reaction [NTS protein results in increased phosphorylation of and results in increased activity of MAPK1 protein] (PMID 15177934)
- 2-(4-morpholinyl)-8-phenyl-4H-1-benzopyran-4-one inhibits the reaction [ON123300 results in increased phosphorylation of MAPK1 protein] (PMID 24568969)
- 2-(4-morpholinyl)-8-phenyl-4H-1-benzopyran-4-one inhibits the reaction [Oxygen deficiency results in increased phosphorylation of MAPK1 protein] (PMID 32298737)
- 2-(4-morpholinyl)-8-phenyl-4H-1-benzopyran-4-one inhibits the reaction [Paclitaxel results in increased activity of MAPK1 protein] (PMID 16211241)
- 2-(4-morpholinyl)-8-phenyl-4H-1-benzopyran-4-one inhibits the reaction [PDGFB protein results in increased phosphorylation of and results in increased activity of MAPK1 protein] (PMID 15919668)
- 2-(4-morpholinyl)-8-phenyl-4H-1-benzopyran-4-one inhibits the reaction [propazine results in decreased expression of and results in decreased phosphorylation of MAPK1 protein] (PMID 27431321)
- 2-(4-morpholinyl)-8-phenyl-4H-1-benzopyran-4-one inhibits the reaction [Simazine results in decreased expression of and results in decreased phosphorylation of MAPK1 protein] (PMID 27431321)
- 2-(4-morpholinyl)-8-phenyl-4H-1-benzopyran-4-one inhibits the reaction [[sodium arsenite results in increased abundance of Arsenic] which results in increased phosphorylation of MAPK1 protein] (PMID 33921748)
- 2-(4-morpholinyl)-8-phenyl-4H-1-benzopyran-4-one inhibits the reaction [sodium arsenite results in increased phosphorylation of MAPK1 protein] (PMID 27286880)
- 2-(4-morpholinyl)-8-phenyl-4H-1-benzopyran-4-one inhibits the reaction [terbutylazine results in decreased expression of and results in decreased phosphorylation of MAPK1 protein] (PMID 27431321)
- 2-(4-morpholinyl)-8-phenyl-4H-1-benzopyran-4-one inhibits the reaction [Thapsigargin results in increased phosphorylation of MAPK1 protein] (PMID 15339911)
- 2-(4-morpholinyl)-8-phenyl-4H-1-benzopyran-4-one inhibits the reaction [tormentic acid promotes the reaction [Oxygen deficiency results in increased phosphorylation of MAPK1 protein]] (PMID 32298737)
- 2-(4-morpholinyl)-8-phenyl-4H-1-benzopyran-4-one promotes the reaction [Emodin results in decreased phosphorylation of MAPK1 protein] (PMID 27032576)
- 2-(4-morpholinyl)-8-phenyl-4H-1-benzopyran-4-one results in decreased phosphorylation of and results in decreased activity of MAPK1 protein (PMID 15020266)
- tamibarotene promotes the reaction [2-(4-morpholinyl)-8-phenyl-4H-1-benzopyran-4-one results in decreased phosphorylation of and results in decreased activity of MAPK1 protein] (PMID 15020266)
- 2-(4-morpholinyl)-8-phenyl-4H-1-benzopyran-4-one promotes the reaction [Pt(O,O'-acac)(gamma-acac)(DMS) results in increased phosphorylation of MAPK10 protein] (PMID 21420390)
- [2-(4-morpholinyl)-8-phenyl-4H-1-benzopyran-4-one co-treated with fludarabine] results in decreased phosphorylation of MAPK3 protein (PMID 15850772)
- 2-(4-morpholinyl)-8-phenyl-4H-1-benzopyran-4-one inhibits the reaction [amentoflavone inhibits the reaction [1-Methyl-4-phenylpyridinium results in decreased phosphorylation of MAPK3 protein]] (PMID 28185818)
- 2-(4-morpholinyl)-8-phenyl-4H-1-benzopyran-4-one inhibits the reaction [anandamide results in increased phosphorylation of and results in increased activity of MAPK3 protein] (PMID 19477951)
- 2-(4-morpholinyl)-8-phenyl-4H-1-benzopyran-4-one inhibits the reaction [Atrazine results in decreased expression of and results in decreased phosphorylation of MAPK3 protein] (PMID 27431321)
- 2-(4-morpholinyl)-8-phenyl-4H-1-benzopyran-4-one inhibits the reaction [Cadmium Chloride results in increased phosphorylation of and results in increased activity of MAPK3 protein] (PMID 21984483)
- 2-(4-morpholinyl)-8-phenyl-4H-1-benzopyran-4-one inhibits the reaction [Capsaicin results in increased phosphorylation of MAPK3 protein] (PMID 21474332)
- 2-(4-morpholinyl)-8-phenyl-4H-1-benzopyran-4-one inhibits the reaction [epigallocatechin gallate results in increased activity of MAPK3 protein] (PMID 17931610)
- 2-(4-morpholinyl)-8-phenyl-4H-1-benzopyran-4-one inhibits the reaction [Ethanol results in increased phosphorylation of MAPK3 protein] (PMID 18295389)
- 2-(4-morpholinyl)-8-phenyl-4H-1-benzopyran-4-one inhibits the reaction [euscaphic acid promotes the reaction [Oxygen deficiency results in increased phosphorylation of MAPK3 protein]] (PMID 32298737)
- 2-(4-morpholinyl)-8-phenyl-4H-1-benzopyran-4-one inhibits the reaction [gadodiamide results in increased phosphorylation of MAPK3 protein] (PMID 19561517)
- 2-(4-morpholinyl)-8-phenyl-4H-1-benzopyran-4-one inhibits the reaction [Genistein results in increased phosphorylation of MAPK3 protein] (PMID 19038232)
- 2-(4-morpholinyl)-8-phenyl-4H-1-benzopyran-4-one inhibits the reaction [Indomethacin results in increased phosphorylation of MAPK3 protein] (PMID 17341418)
- 2-(4-morpholinyl)-8-phenyl-4H-1-benzopyran-4-one inhibits the reaction [methanandamide results in increased phosphorylation of MAPK3 protein] (PMID 12834810)
- 2-(4-morpholinyl)-8-phenyl-4H-1-benzopyran-4-one inhibits the reaction [NTS protein results in increased phosphorylation of and results in increased activity of MAPK3 protein] (PMID 15177934)
- 2-(4-morpholinyl)-8-phenyl-4H-1-benzopyran-4-one inhibits the reaction [ON123300 results in increased phosphorylation of MAPK3 protein] (PMID 24568969)
- 2-(4-morpholinyl)-8-phenyl-4H-1-benzopyran-4-one inhibits the reaction [Oxygen deficiency results in increased phosphorylation of MAPK3 protein] (PMID 32298737)
- 2-(4-morpholinyl)-8-phenyl-4H-1-benzopyran-4-one inhibits the reaction [Paclitaxel results in increased activity of MAPK3 protein] (PMID 16211241)
- 2-(4-morpholinyl)-8-phenyl-4H-1-benzopyran-4-one inhibits the reaction [PDGFB protein results in increased phosphorylation of and results in increased activity of MAPK3 protein] (PMID 15919668)
- 2-(4-morpholinyl)-8-phenyl-4H-1-benzopyran-4-one inhibits the reaction [propazine results in decreased expression of and results in decreased phosphorylation of MAPK3 protein] (PMID 27431321)
- 2-(4-morpholinyl)-8-phenyl-4H-1-benzopyran-4-one inhibits the reaction [Simazine results in decreased expression of and results in decreased phosphorylation of MAPK3 protein] (PMID 27431321)
- 2-(4-morpholinyl)-8-phenyl-4H-1-benzopyran-4-one inhibits the reaction [sodium arsenite results in increased phosphorylation of MAPK3 protein] (PMID 27286880)
- 2-(4-morpholinyl)-8-phenyl-4H-1-benzopyran-4-one inhibits the reaction [terbutylazine results in decreased expression of and results in decreased phosphorylation of MAPK3 protein] (PMID 27431321)
- 2-(4-morpholinyl)-8-phenyl-4H-1-benzopyran-4-one inhibits the reaction [Thapsigargin results in increased phosphorylation of MAPK3 protein] (PMID 15339911)
- 2-(4-morpholinyl)-8-phenyl-4H-1-benzopyran-4-one inhibits the reaction [tormentic acid promotes the reaction [Oxygen deficiency results in increased phosphorylation of MAPK3 protein]] (PMID 32298737)
- 2-(4-morpholinyl)-8-phenyl-4H-1-benzopyran-4-one promotes the reaction [Emodin results in decreased phosphorylation of MAPK3 protein] (PMID 27032576)
- 2-(4-morpholinyl)-8-phenyl-4H-1-benzopyran-4-one results in decreased phosphorylation of and results in decreased activity of MAPK3 protein (PMID 15020266)
- tamibarotene promotes the reaction [2-(4-morpholinyl)-8-phenyl-4H-1-benzopyran-4-one results in decreased phosphorylation of and results in decreased activity of MAPK3 protein] (PMID 15020266)
- 2-(4-morpholinyl)-8-phenyl-4H-1-benzopyran-4-one inhibits the reaction [tricarbonyldichlororuthenium (II) dimer results in increased phosphorylation of MAPK8 protein] (PMID 26385185)
- 2-(4-morpholinyl)-8-phenyl-4H-1-benzopyran-4-one promotes the reaction [Pt(O,O'-acac)(gamma-acac)(DMS) results in increased phosphorylation of MAPK8 protein] (PMID 21420390)
- 2-(4-morpholinyl)-8-phenyl-4H-1-benzopyran-4-one inhibits the reaction [tricarbonyldichlororuthenium (II) dimer results in increased phosphorylation of MAPK9 protein] (PMID 26385185)
- [2-(4-morpholinyl)-8-phenyl-4H-1-benzopyran-4-one co-treated with Doxorubicin] results in decreased expression of MCL1 protein (PMID 20856197)
- [2-(4-morpholinyl)-8-phenyl-4H-1-benzopyran-4-one co-treated with Tamoxifen] results in decreased expression of MCL1 mRNA (PMID 22046442)
- [2-(4-morpholinyl)-8-phenyl-4H-1-benzopyran-4-one co-treated with Tamoxifen] results in decreased expression of MCL1 protein (PMID 22046442)
- 2-(4-morpholinyl)-8-phenyl-4H-1-benzopyran-4-one inhibits the reaction [MIR21 mRNA results in decreased susceptibility to Cisplatin] (PMID 23466500)
- 2-(4-morpholinyl)-8-phenyl-4H-1-benzopyran-4-one inhibits the reaction [gadodiamide results in increased expression of MMP1 protein] (PMID 19561517)
- 2-(4-morpholinyl)-8-phenyl-4H-1-benzopyran-4-one inhibits the reaction [rhodojaponin II inhibits the reaction [TNF protein results in increased secretion of MMP1 protein]] (PMID 32613688)
- 2-(4-morpholinyl)-8-phenyl-4H-1-benzopyran-4-one inhibits the reaction [Vehicle Emissions results in increased expression of MMP1 mRNA] (PMID 21245013)
- 2-(4-morpholinyl)-8-phenyl-4H-1-benzopyran-4-one inhibits the reaction [Vehicle Emissions results in increased secretion of MMP1 protein] (PMID 21245013)
- 2-(4-morpholinyl)-8-phenyl-4H-1-benzopyran-4-one promotes the reaction [rhodojaponin II inhibits the reaction [TNF protein results in increased expression of MMP1 mRNA]] (PMID 32613688)
- 2-(4-morpholinyl)-8-phenyl-4H-1-benzopyran-4-one inhibits the reaction [Chloramphenicol results in increased expression of MMP13 mRNA] (PMID 20338993)
- 2-(4-morpholinyl)-8-phenyl-4H-1-benzopyran-4-one inhibits the reaction [bisphenol A results in increased expression of and results in increased activity of MMP2 protein] (PMID 24997338)
- 2-(4-morpholinyl)-8-phenyl-4H-1-benzopyran-4-one inhibits the reaction [bisphenol A results in increased expression of MMP2 mRNA] (PMID 19956873)
- 2-(4-morpholinyl)-8-phenyl-4H-1-benzopyran-4-one inhibits the reaction [bisphenol A results in increased expression of MMP2 protein] (PMID 19956873)
- 2-(4-morpholinyl)-8-phenyl-4H-1-benzopyran-4-one inhibits the reaction [Diethylhexyl Phthalate results in increased expression of MMP2 mRNA] (PMID 19956873)
- 2-(4-morpholinyl)-8-phenyl-4H-1-benzopyran-4-one inhibits the reaction [Diethylhexyl Phthalate results in increased expression of MMP2 protein] (PMID 19956873)
- 2-(4-morpholinyl)-8-phenyl-4H-1-benzopyran-4-one inhibits the reaction [Estradiol results in decreased expression of MMP2 mRNA] (PMID 19956873)
- 2-(4-morpholinyl)-8-phenyl-4H-1-benzopyran-4-one inhibits the reaction [Estradiol results in decreased expression of MMP2 protein] (PMID 19956873)
- 2-(4-morpholinyl)-8-phenyl-4H-1-benzopyran-4-one inhibits the reaction [TGFB1 protein results in increased expression of MMP2 protein] (PMID 30609689)
- 2-(4-morpholinyl)-8-phenyl-4H-1-benzopyran-4-one inhibits the reaction [2,2',4,4'-tetrabromodiphenyl ether results in increased expression of MMP9 protein] (PMID 25784559)
- 2-(4-morpholinyl)-8-phenyl-4H-1-benzopyran-4-one inhibits the reaction [bisphenol A results in increased expression of MMP9 mRNA] (PMID 19956873)
- 2-(4-morpholinyl)-8-phenyl-4H-1-benzopyran-4-one inhibits the reaction [bisphenol A results in increased expression of MMP9 protein] (PMID 19956873, 24997338)
- 2-(4-morpholinyl)-8-phenyl-4H-1-benzopyran-4-one inhibits the reaction [Cadmium results in increased expression of MMP9 mRNA] (PMID 26514923)
- 2-(4-morpholinyl)-8-phenyl-4H-1-benzopyran-4-one inhibits the reaction [Diethylhexyl Phthalate results in increased expression of MMP9 mRNA] (PMID 19956873)
- 2-(4-morpholinyl)-8-phenyl-4H-1-benzopyran-4-one inhibits the reaction [Diethylhexyl Phthalate results in increased expression of MMP9 protein] (PMID 19956873)
- 2-(4-morpholinyl)-8-phenyl-4H-1-benzopyran-4-one inhibits the reaction [Estradiol results in decreased expression of MMP9 mRNA] (PMID 19956873)
- 2-(4-morpholinyl)-8-phenyl-4H-1-benzopyran-4-one inhibits the reaction [Estradiol results in decreased expression of MMP9 protein] (PMID 19956873)
- 2-(4-morpholinyl)-8-phenyl-4H-1-benzopyran-4-one inhibits the reaction [Estradiol results in increased expression of MMP9 protein] (PMID 24997338)
- 2-(4-morpholinyl)-8-phenyl-4H-1-benzopyran-4-one inhibits the reaction [Oxidopamine results in increased expression of MMP9 mRNA] (PMID 19962414)
- 2-(4-morpholinyl)-8-phenyl-4H-1-benzopyran-4-one inhibits the reaction [tetrabromobisphenol A results in increased expression of MMP9 mRNA] (PMID 30766661)
- 2-(4-morpholinyl)-8-phenyl-4H-1-benzopyran-4-one inhibits the reaction [Tetradecanoylphorbol Acetate results in increased activity of MMP9 protein] (PMID 19447859, 25866363)
- 2-(4-morpholinyl)-8-phenyl-4H-1-benzopyran-4-one inhibits the reaction [Tetradecanoylphorbol Acetate results in increased expression of MMP9 mRNA] (PMID 25656647)
- 2-(4-morpholinyl)-8-phenyl-4H-1-benzopyran-4-one inhibits the reaction [Tetradecanoylphorbol Acetate results in increased expression of MMP9 protein] (PMID 25656647)
- 2-(4-morpholinyl)-8-phenyl-4H-1-benzopyran-4-one inhibits the reaction [Tetradecanoylphorbol Acetate results in increased secretion of and results in increased activity of MMP9 protein] (PMID 30590137)
- 2-(4-morpholinyl)-8-phenyl-4H-1-benzopyran-4-one inhibits the reaction [TNF protein results in increased activity of MMP9 protein] (PMID 24613819)
- 2-(4-morpholinyl)-8-phenyl-4H-1-benzopyran-4-one inhibits the reaction [TNF protein results in increased expression of MMP9 mRNA] (PMID 24613819)
- 2-(4-morpholinyl)-8-phenyl-4H-1-benzopyran-4-one inhibits the reaction [TNF results in increased expression of MMP9 mRNA] (PMID 17560598)
- 2-(4-morpholinyl)-8-phenyl-4H-1-benzopyran-4-one promotes the reaction [butein results in decreased expression of MMP9 protein] (PMID 20696233)
- 2-(4-morpholinyl)-8-phenyl-4H-1-benzopyran-4-one promotes the reaction [leptin (116-130) results in decreased expression of MMP9 mRNA] (PMID 31499123)
- 2-(4-morpholinyl)-8-phenyl-4H-1-benzopyran-4-one promotes the reaction [Resveratrol results in increased expression of and results in increased activity of MMP9 protein] (PMID 23229870)
- [kahweol acetate co-treated with 2-(4-morpholinyl)-8-phenyl-4H-1-benzopyran-4-one] inhibits the reaction [Tetradecanoylphorbol Acetate results in increased secretion of and results in increased activity of MMP9 protein] (PMID 30590137)
- MSMO1 protein results in decreased susceptibility to 2-(4-morpholinyl)-8-phenyl-4H-1-benzopyran-4-one (PMID 23125191)
- 2-(4-morpholinyl)-8-phenyl-4H-1-benzopyran-4-one promotes the reaction [Zinc results in increased expression of MT1A mRNA] (PMID 17363595)
- 2-(4-morpholinyl)-8-phenyl-4H-1-benzopyran-4-one promotes the reaction [Zinc results in increased expression of MT2A mRNA] (PMID 17363595)
- 2-(4-morpholinyl)-8-phenyl-4H-1-benzopyran-4-one inhibits the reaction [MT3 protein results in decreased susceptibility to Doxorubicin] (PMID 19767621)
- 2-(4-morpholinyl)-8-phenyl-4H-1-benzopyran-4-one inhibits the reaction [MT3 protein results in decreased susceptibility to Hydrogen Peroxide] (PMID 19767621)
- 2-(4-morpholinyl)-8-phenyl-4H-1-benzopyran-4-one affects the reaction [Sijunzi decoction results in decreased phosphorylation of MTOR protein] (PMID 36343798)
- [2-(4-morpholinyl)-8-phenyl-4H-1-benzopyran-4-one co-treated with Estradiol] results in decreased phosphorylation of MTOR protein (PMID 31614463)
- 2-(4-morpholinyl)-8-phenyl-4H-1-benzopyran-4-one inhibits the reaction [1,3-dichloro-2-propanol results in increased phosphorylation of MTOR protein] (PMID 33581215)
- 2-(4-morpholinyl)-8-phenyl-4H-1-benzopyran-4-one inhibits the reaction [27-hydroxycholesterol results in increased phosphorylation of MTOR protein] (PMID 38180513)
- 2-(4-morpholinyl)-8-phenyl-4H-1-benzopyran-4-one inhibits the reaction [Capsaicin results in increased phosphorylation of MTOR protein] (PMID 19139269)
- 2-(4-morpholinyl)-8-phenyl-4H-1-benzopyran-4-one inhibits the reaction [Diethylhexyl Phthalate results in increased expression of MTOR mRNA] (PMID 23793038)
- 2-(4-morpholinyl)-8-phenyl-4H-1-benzopyran-4-one inhibits the reaction [Diethylhexyl Phthalate results in increased expression of MTOR protein] (PMID 23793038)
- 2-(4-morpholinyl)-8-phenyl-4H-1-benzopyran-4-one inhibits the reaction [Lipopolysaccharides results in increased phosphorylation of MTOR protein] (PMID 34978009)
- 2-(4-morpholinyl)-8-phenyl-4H-1-benzopyran-4-one inhibits the reaction [nickel monoxide analog results in increased phosphorylation of MTOR protein] (PMID 33895847)
- 2-(4-morpholinyl)-8-phenyl-4H-1-benzopyran-4-one promotes the reaction [Lipopolysaccharides results in decreased expression of MTOR mRNA] (PMID 34978009)
- 2-(4-morpholinyl)-8-phenyl-4H-1-benzopyran-4-one inhibits the reaction [Dopamine results in increased activity of MTR protein] (PMID 14745455)
- 2-(4-morpholinyl)-8-phenyl-4H-1-benzopyran-4-one inhibits the reaction [o,p'-DDT results in increased expression of MUC5AC mRNA] (PMID 34167450)
- 2-(4-morpholinyl)-8-phenyl-4H-1-benzopyran-4-one inhibits the reaction [Tobacco Smoke Pollution results in increased expression of MUC5AC mRNA] (PMID 21544845)
- 2-(4-morpholinyl)-8-phenyl-4H-1-benzopyran-4-one inhibits the reaction [Tobacco Smoke Pollution results in increased expression of MUC5AC protein] (PMID 21544845)
- 2-(4-morpholinyl)-8-phenyl-4H-1-benzopyran-4-one promotes the reaction [fosbretabulin analog results in decreased expression of MYC protein] (PMID 35122754)
- 2-(4-morpholinyl)-8-phenyl-4H-1-benzopyran-4-one affects the reaction [1-Methyl-4-phenylpyridinium affects the expression of NAPA mRNA] (PMID 12710931)
- 2-(4-morpholinyl)-8-phenyl-4H-1-benzopyran-4-one inhibits the reaction [cobaltiprotoporphyrin results in increased expression of NDUFB8 protein] (PMID 24041027)
- 2-(4-morpholinyl)-8-phenyl-4H-1-benzopyran-4-one inhibits the reaction [tricarbonylchloro(glycinato)ruthenium(II) results in increased expression of NDUFB8 protein] (PMID 24041027)
- [2-(4-morpholinyl)-8-phenyl-4H-1-benzopyran-4-one co-treated with RTKI cpd] inhibits the reaction [Pyocyanine affects the localization of NFE2L2 protein] (PMID 24015256)
- 2-(4-morpholinyl)-8-phenyl-4H-1-benzopyran-4-one inhibits the reaction [2''-galloylhyperin affects the localization of and results in increased activity of NFE2L2 protein] (PMID 28213291)
- 2-(4-morpholinyl)-8-phenyl-4H-1-benzopyran-4-one inhibits the reaction [3-hydroxy-4-prenyl-5-methoxystilbene-2-carboxylic acid results in increased activity of NFE2L2 protein] (PMID 23535287)
- 2-(4-morpholinyl)-8-phenyl-4H-1-benzopyran-4-one inhibits the reaction [deoxynivalenol results in increased expression of NFE2L2 mRNA] (PMID 34677630)
- 2-(4-morpholinyl)-8-phenyl-4H-1-benzopyran-4-one inhibits the reaction [Docosahexaenoic Acids affects the localization of NFE2L2 protein] (PMID 28807874)
- 2-(4-morpholinyl)-8-phenyl-4H-1-benzopyran-4-one inhibits the reaction [ginsenoside Rb1 results in increased localization of NFE2L2 protein] (PMID 19781563)
- 2-(4-morpholinyl)-8-phenyl-4H-1-benzopyran-4-one inhibits the reaction [Plant Extracts affects the localization of NFE2L2 protein] (PMID 21840424)
- 2-(4-morpholinyl)-8-phenyl-4H-1-benzopyran-4-one inhibits the reaction [Pyocyanine affects the localization of NFE2L2 protein] (PMID 24015256)
- 2-(4-morpholinyl)-8-phenyl-4H-1-benzopyran-4-one inhibits the reaction [salvin results in increased activity of NFE2L2 protein] (PMID 26577515, 26686574)
- 2-(4-morpholinyl)-8-phenyl-4H-1-benzopyran-4-one inhibits the reaction [shogaol affects the localization of and results in increased phosphorylation of NFE2L2 protein] (PMID 25148906)
- 2-(4-morpholinyl)-8-phenyl-4H-1-benzopyran-4-one inhibits the reaction [shogaol metabolite affects the localization of NFE2L2 protein] (PMID 25148906)
- 2-(4-morpholinyl)-8-phenyl-4H-1-benzopyran-4-one inhibits the reaction [shogaol metabolite affects the localization of NFE2L2 protein modified form] (PMID 25148906)
- 2-(4-morpholinyl)-8-phenyl-4H-1-benzopyran-4-one inhibits the reaction [spiraeoside inhibits the reaction [Glucose results in decreased expression of NFE2L2 protein]] (PMID 32602595)
- 2-(4-morpholinyl)-8-phenyl-4H-1-benzopyran-4-one inhibits the reaction [sulforaphane affects the localization of NFE2L2 protein] (PMID 30965051)
- 2-(4-morpholinyl)-8-phenyl-4H-1-benzopyran-4-one inhibits the reaction [sulforaphane results in increased expression of NFE2L2 protein] (PMID 22019695)
